oleanolate 3-beta-D-glucuronoside-28-glucoside (cpd25691) in ModelSEED biochemistry

formula C42H65O14, charge -1, mass 794.0; SMILES CC1(C)CC[C@]2(C(=O)O[C@@H]3O[C@H](CO)[C@@H](O)[C@H](O)[C@H]3O)CC[C@]3(C)C(=CC[C@@H]4[C@@]5(C)CC[C@H](O[C@@H]6O[C@H](C(=O)[O-])[C@@H](O)[C@H](O)[C@H]6O)C(C)(C)[C@@H]5CC[C@]43C)[C@@H]2C1; InChIKey YOSRLTNUOCHBEA-SGVKAIFKSA-M

MetaCyc CPD-9462

Formed in:
- Oleanoic acid 3-O-glucuronide + UDP-GLUCOSE <=> UDP + oleanolate 3-beta-D-glucuronoside-28-glucoside (rxn25289, EC 2.4.1.-)
- UDP-glucose + Oleanoic acid 3-O-glucuronide <=> UDP + oleanolate 3-beta-D-glucuronoside-28-glucoside (rxn37387, EC 2.4.1.-)
Consumed in:
- UDP-galactose + oleanolate 3-beta-D-glucuronoside-28-glucoside <=> UDP + H+ + oleanolate 3-beta-D-glucuronoside-(3,1)-galactoside-28-glucoside (rxn25292, EC 2.4.1.-)
- oleanolate 3-beta-D-glucuronoside-28-glucoside + UDP-D-galactopyranose <=> UDP + H+ + oleanolate 3-beta-D-glucuronoside-(3,1)-galactoside-28-glucoside (rxn46345)